Organism: Saccharomyces cerevisiae S288C
EC: 4.98.1.1
Location: Mitochondrion inner membrane; Peripheral membrane protein; Matrix side.
General function: Involved in ferrochelatase activity
Specific function: Catalyzes the ferrous insertion into protoporphyrin IX

Reactions
Iron(2+) + Protoporphyrin IX => Heme + hydron

Pathways
Porphyrin and chlorophyll metabolism (ec00860)

Metabolites
Heme; Protoporphyrin IX; Iron(2+); hydron; Protoheme IX

Gene Ontology
Function: ferrochelatase activity; catalytic activity; lyase activity
Process: metabolic process; nitrogen compound metabolic process; heme biosynthetic process; tetrapyrrole metabolic process; porphyrin metabolic process; porphyrin biosynthetic process

References
PMID 2185242, PMID 2235498, PMID 9169874, PMID 3042776, PMID 14562106, PMID 17563356

Protein: Ferrochelatase, mitochondrial (HEM15, YOR176W, UniProt P16622); also called Heme synthase, Protoheme ferro-lyase